Possible Homo sapiens genes, matched automatically to the figure's text: CELF2, ALPL, PLTP, NIT2, VEGFA, SPARC, MGP, AMN, CPE, LYN, APEH, CCK, MMP2, PRKCZ, RRAD, RELA, PAM, POLE, IL3, HFE, PROS1, SELPLG, HEPH, PROZ, ITGAM, AMACR, STAP2, TH, HAGH, MSRB2, PILRA, MARCKS, GCDH

Caption: A. 103 shared genes were regulated in the same direction in the nephritic vs. prenephritic kidneys in NZW/BXSB and NZB/W mouse models. The picture shows the 72 that were co-cited in the same sentence of PubMed abstracts. B. 240 genes were regulated in the same direction in the nephritic vs. prenephritic kidneys in NZB/W and NZM2410 mouse models. The picture shows the 124 genes that were co-cited in PubMed abstracts in the same sentence. Orange represents the genes that are upregulated and green represents the genes that are downregulated in nephritic compared to prenephritic mice.
Paper: Comparative Transcriptional Profiling of 3 Murine Models of SLE Nephritis Reveals Both Unique and Shared Regulatory Networks. Ramalingam Bethunaickan, et al. PLoS One. 2013;8(10):e77489. PMC3805607, F3
Pathway figure: Comparative Transcriptional Profiling of 3 Murine Models of SLE Nephritis Reveals Both Unique and Shared Regulatory Networks
